Organism: Aspergillus ochraceus LZDX-32-15

Genes, in cluster order
- atoA (XIT78367.1; 524 aa, -): major facilitator superfamily transporter AtoA
- atoB (XIT78368.1; 157 aa, +): isomerase AtoB
- atoC (XIT78369.1; 2164 aa, -): polyketide synthase AtoC
- atoD (XIT78370.1; 294 aa, -): 2OG-Fe(II)-dependent dioxygenase AtoD
- atoE (XIT78371.1; 307 aa, +): UbiA-like prenyltransferase AtoE
- atoF (XIT78372.1; 526 aa, -): cytochrome P450 monooxygenase AtoF
- atoG (XIT78373.1; 503 aa, +): cytochrome P450 monooxygenase AtoG
- atoH (XIT78374.1; 465 aa, +): FAD-dependent monooxygenase AtoH
- atoI (XIT78375.1; 491 aa, +): cytochrome P450 monooxygenase AtoI
- atoJ (XIT78376.1; 301 aa, -): short-chain dehydrogenase/reductase AtoJ
- atoK (XIT78377.1; 239 aa, -): terpene cyclase AtoK
- atoL (XIT78378.1; 260 aa, -): short-chain dehydrogenase/reductase AtoL
- atoM (XIT78379.1; 528 aa, +): cytochrome P450 monooxygenase AtoM

References: PMID 39430940

The cluster makes aspertetranone A (FunBGCs FBGC00767).